Pathway figure: Acetylation of central metabolic enzymes in desiccated embryos
Paper: Global Lysine Acetylome Analysis of Desiccated Somatic Embryos of Picea asperata. Yan Xia, et al. Front Plant Sci. 2016;7:1927. PMC5179564, F7
Candidate Homo sapiens genes, from OCR of the figure and alias matching: ACACA, FASN, FAS, HEXA, FADD, ACOX1, ACADM, ACADL, ACADVL, HADH

Caption: Acetylation of central metabolic enzymes in desiccated embryos. Pentose phosphate pathway (A) and fatty acids metabolism (B). The characters in red show acetylated enzymes.
